# dTDP-3-amino-3,6-dideoxy-alpha-D-galactopyranose 3-N-acetyltransferase
EC 2.3.1.197
Class: Transferases > Acyltransferases > Transferring groups other than aminoacyl groups
Systematic name: acetyl-CoA:dTDP-3-amino-3,6-dideoxy-alpha-D-galactopyranose 3-N-acetyltransferase
Also called: FdtC; dTDP-D-Fucp3N acetylase

Reaction:
- acetyl-CoA + dTDP-3-amino-3,6-dideoxy-alpha-D-galactopyranose = CoA + dTDP-3-acetamido-3,6-dideoxy-alpha-D-galactopyranose

Reactions in KEGG:
- Acetyl-CoA + dTDP-3-amino-3,6-dideoxy-alpha-D-galactopyranose <=> CoA + dTDP-3-acetamido-3,6-dideoxy-alpha-D-galactopyranose (R09873)

Substrates:
- acetyl-CoA; dTDP-3-amino-3,6-dideoxy-alpha-D-galactopyranose

Products:
- CoA; dTDP-3-acetamido-3,6-dideoxy-alpha-D-galactopyranose

Pathways:
- Polyketide sugar unit biosynthesis (map00523)
- O-Antigen nucleotide sugar biosynthesis (map00541)
- Metabolic pathways (map01100)
- Biosynthesis of secondary metabolites (map01110)

Comment:
- The product, dTDP-3-acetamido-3,6-dideoxy-alpha-D-galactose, is a component of the glycan chain of the crystalline bacterial cell surface layer protein (S-layer glycoprotein) of Aneurinibacillus thermoaerophilus.

Orthologs:
- dTDP-3-amino-3,6-dideoxy-alpha-D-galactopyranose 3-N-acetyltransferase (fdtC, K20681)

History:
- EC 2.3.1.197 created 2012

References:
- Pfoestl A et al. Biosynthesis of dTDP-3-acetamido-3,6-dideoxy-alpha-D-galactose in Aneurinibacillus thermoaerophilus L420-91T. J Biol Chem 278:26410-7 (2003) PMID:12740380
